Relations of Homo sapiens PODXL2 in Comparative Toxicogenomics Database, through Pathway Commons
This database curates links between chemicals and genes. Its gene-to-gene pairs are inferred by rule, often only because both genes are linked to the same chemical, so the cited papers may not show a direct effect.

PODXL2 has its expression controlled by NOG [PMID 27188386].
PODXL2 is affected by FR900359 [PMID 37730182]; N(alpha)-methyl-L-tryptophan [PMID 31054353]; aflatoxin B1 [PMID 27153756]; aristolochic acid A [PMID 33212167]; benzo[a]pyrene [PMID 22316170, 27901495]; bisphenol A [PMID 30903817]; butanal [PMID 26079696]; cisplatin [PMID 27392435]; copper(II) sulfate [PMID 19549813]; cytarabine [PMID 21198554]; dorsomorphin [PMID 27188386]; lead(0) [PMID 28903495]; pentanal [PMID 26079696]; phenylmercury acetate [PMID 26272509, 27188386]; potassium chromate [PMID 22714537]; ribonucleotide; sunitinib [PMID 31533062]; temozolomide [PMID 31758290]; triclosan [PMID 30510588]; tunicamycin [PMID 22378314].